Isoproterenol
Mesocricetus auratus, Comparative Toxicogenomics Database, MeSH D007545

Effects on cell and tissue processes:
- Isoproterenol results in increased lipid catabolic process, in Adipocytes, White (PMID 10344530)
